A KEGG ortholog group

This ortholog is small nucleolar RNA SNORD67.
KEGG ortholog K27212
Symbol: SNORD67

## Genes in model organisms
- Homo sapiens (human): 124900314, SNORD67
- Mus musculus (house mouse): Snord67
- Rattus norvegicus (rat): Snord67
